Pathway figure: The signaling pathways activated by N
Paper: Activation of ErbB2 receptor tyrosine kinase supports invasion of endothelial cells by Neisseria meningitidis . Isabelle Hoffmann, et al. J Cell Biol. 2001 Oct 1;155(1):133-144. PMC2150790, F9
Text mining of the figure suggests these Homo sapiens genes: ICAM1, CD44, ERBB2, SRC, GRB2, RHO, CDC42

Caption: Schematic representation of the signaling pathways activated by N. meningitidis and involved in bacterial entry into endothelial cells. (1) Type IV pili initiate the interaction of virulent, capsulated N. meningitidis with human endothelial cells by interacting with a cellular receptor that remains to be clearly identified. Bacteria then proliferate, locally forming a colony at their site of attachment on the cell surface. (2) This pili- dependent adhesion induces, through a Rho GTPase-independent pathway, the recruitment of ezrin and moesin, two proteins that link the cellular membrane to the actin cytoskeleton, and the clustering of several transmembrane proteins: ErbB2 and the ezrin binding proteins CD44 and ICAM-1. (3) The activation of both Rho and Cdc42 GTPases induces a localized polymerization of cortical actin, leading to the formation of membrane projections reminiscent of epithelial microvilli structures, which surround single bacteria and provoke their internalization within endothelial intracellular vacuoles. Downstream of bacteria- induced ErbB2 activation are the ras/MAPK signaling pathway, and the src tyrosine kinase which phosphorylates cortactin, and is involved in bacterial entry.
